SRM (Homo sapiens): relations recorded in HumanCyc
These relations were computed from reaction records, so a cited paper may support only one of the underlying steps.

SRM catalyses a step that follows the step catalysed by AGMAT [PMID 2069720, 2730590, 11804860, 11914032, 15028567]; AOC3 [PMID 2730590]; ODC1 [PMID 2069720, 2317811, 2318872, 2730590, 8343131, 10623504]; PAOX [PMID 2730590].
SRM catalyses a step that precedes the step catalysed by DHPS [PMID 2069720, 2730590, 7673224, 9188485, 12788913, 14622290 and 1 more]; SAT1 [PMID 1985966, 2069720, 2730590, 7873553, 8360194]; SAT2 [PMID 2730590]; SMS [PMID 2069720, 2730590, 7546290, 8343131].